Pioglitazone’s mechanisms of action
Pioglitazone-Based Combination Approaches for Non-Small-Cell Lung Cancer. Sravya Aluru, et al. Pharmaceutics. 2025 Nov;17(11). PMC12655413, F1

Schematic representation of pioglitazone’s mechanisms of action. Pioglitazone targets multiple cellular properties such as lipid peroxidation, aldehyde formation, and chemokines and signaling cascades, leading to alterations in the metabolic pathway, inhibition of EMT and angiogenesis, and induction of apoptosis. The sign green arrow denotes downregulation, red arrow denotes upregulation or increased expression, and ┴ denotes inhibition

Candidate Homo sapiens genes, from OCR of the figure and alias matching: ALDH1A3, CCNB1, BAX, BAD, CDH1
